Isopentenyl diphosphate biosynthesis via DXP pathway in Brucella abortus biovar 1 (strain 9-941)

Class: Isoprenoid biosynthesis

Sub-pathway: isopentenyl diphosphate from 1-deoxy-D-xylulose 5-phosphate
Step 2 of 6: Bifunctional enzyme IspD/IspF, gene ispDF (BruAb1_1126), UniProt Q57D18, EC 2.7.7.60, 4.6.1.12
  2-C-methyl-D-erythritol 4-phosphate + CTP + H(+) = 4-CDP-2-C-methyl-D-erythritol + diphosphate [RHEA:13429]
  4-CDP-2-C-methyl-D-erythritol 2-phosphate = 2-C-methyl-D-erythritol 2,4-cyclic diphosphate + CMP [RHEA:23864]
  Cofactors: a divalent metal cation
  Function: Bifunctional enzyme that catalyzes the formation of 4-diphosphocytidyl-2-C-methyl-D-erythritol from CTP and 2-C-methyl-D-erythritol 4-phosphate (MEP) (IspD), and catalyzes the conversion of 4-diphosphocytidyl-2-C-methyl-D-erythritol 2-phosphate (CDP-ME2P) to 2-C-methyl-D-erythritol 2,4-cyclodiphosphate (ME-CPP) with a corresponding release of cytidine 5-monophosphate (CMP) (IspF).
  Evidence for the pathway: by sequence model
Step 3 of 6: 4-diphosphocytidyl-2-C-methyl-D-erythritol kinase, gene ispE (BruAb1_0418), UniProt Q57EW9, EC 2.7.1.148
  4-CDP-2-C-methyl-D-erythritol + ATP = 4-CDP-2-C-methyl-D-erythritol 2-phosphate + ADP + H(+) [RHEA:18437]
  Function: Catalyzes the phosphorylation of the position 2 hydroxy group of 4-diphosphocytidyl-2C-methyl-D-erythritol.
  Evidence for the pathway: by sequence model
Step 4 of 6: Bifunctional enzyme IspD/IspF, gene ispDF (BruAb1_1126), UniProt Q57D18, EC 2.7.7.60, 4.6.1.12
  2-C-methyl-D-erythritol 4-phosphate + CTP + H(+) = 4-CDP-2-C-methyl-D-erythritol + diphosphate [RHEA:13429]
  4-CDP-2-C-methyl-D-erythritol 2-phosphate = 2-C-methyl-D-erythritol 2,4-cyclic diphosphate + CMP [RHEA:23864]
  Cofactors: a divalent metal cation
  Evidence for the pathway: by sequence model
Step 5 of 6: 4-hydroxy-3-methylbut-2-en-1-yl diphosphate synthase (flavodoxin), gene ispG (BruAb1_1761), UniProt Q57BA5, EC 1.17.7.3
  (2E)-4-hydroxy-3-methylbut-2-enyl diphosphate + oxidized [flavodoxin] + H2O + 2 H(+) = 2-C-methyl-D-erythritol 2,4-cyclic diphosphate + reduced [flavodoxin] [RHEA:43604]
  Cofactors: [4Fe-4S] cluster
  Function: Converts 2C-methyl-D-erythritol 2,4-cyclodiphosphate (ME-2,4cPP) into 1-hydroxy-2-methyl-2-(E)-butenyl 4-diphosphate.
  Evidence for the pathway: by sequence model
Step 6 of 6: 4-hydroxy-3-methylbut-2-enyl diphosphate reductase, gene ispH (BruAb1_0497), UniProt Q57EP6, EC 1.17.7.4
  isopentenyl diphosphate + 2 oxidized [2Fe-2S]-[ferredoxin] + H2O = (2E)-4-hydroxy-3-methylbut-2-enyl diphosphate + 2 reduced [2Fe-2S]-[ferredoxin] + 2 H(+) [RHEA:24488]
  dimethylallyl diphosphate + 2 oxidized [2Fe-2S]-[ferredoxin] + H2O = (2E)-4-hydroxy-3-methylbut-2-enyl diphosphate + 2 reduced [2Fe-2S]-[ferredoxin] + 2 H(+) [RHEA:24825]
  Cofactors: [4Fe-4S] cluster
  Evidence for the pathway: by sequence model
